Pathway figure: Schematic diagram of the major study findings shows how dapagliflozin promoted angiogenesis in mice with hindlimb ischemia
Paper: Dapagliflozin promotes angiogenesis in hindlimb ischemia mice by inducing M2 macrophage polarization. Heng Yang, et al. Front Pharmacol. 2023;14(4):1255904. PMC10558177, F6
Possible Homo sapiens genes, matched automatically to the figure's text: NFKB1, NOS2, ISYNA1, ARG1, TINAGL1, IL1B, IL6, TNF

Caption: The schematic diagram of the major study findings shows how dapagliflozin promoted angiogenesis in mice with hindlimb ischemia. Dapagliflozin may inhibit the NF-κB signaling pathway of macrophages in ischemic muscle, thereby inhibiting the excessive secretion of inflammatory factors by macrophages and promoting the transformation of M2-type macrophages. Afterward, M2 macrophages promote ischemic tissue repair and promote angiogenesis.
